lanthanum oxide
Rattus norvegicus, Comparative Toxicogenomics Database, MeSH C103829

Lanthanum oxide results in increased expression of protein:
- Alb, Tnf (PMID 27441813)

Effects on cell and tissue processes:
- lanthanum oxide results in increased cell population proliferation, in Blood, Neutrophils (PMID 27441813)
- lanthanum oxide results in increased cell population proliferation, in Blood, Lymphocytes (PMID 27441813)
- lanthanum oxide results in increased cell population proliferation, in Blood, Monocytes (PMID 27441813)
- lanthanum oxide results in decreased glutathione biosynthetic process, in Lung (PMID 27441813)
- lanthanum oxide results in increased nitric oxide biosynthetic process, in Lung (PMID 27441813)
